SynGO synapse annotation of Rps10
GO-CAM causal activity model. Organism: Mus musculus.
Rationale: 14/5/2018 Pim rule: NAS_CPLX_1 rationale: Polyribosomes are present in dendritic spines (PMID:12165474, electron microscopy). RS10 is a generally accepted constituent of the ribosome. No functions of RS10 are known independent from the ribosomal complex. Inference to term 'ribosome (GO:0005840)' part_of 'postsynapse (GO:0098794)' is trivial. C_ref CC: PMID:12165474 (dendritic spine head) P_inf CC: SynGO ID #3204 P_inf CC additional: - Biesemann et al.(2014), PMID:24413018, TableS1, prep:synapse - Collins et al.(2006), PMID:16635246, consensus, prep:psd - Distler et al.(2014), PMID:25211037, Table S1, prep:synapse Complex membership: RS10 protein is a fixed member of the 40S ribosomal subunit complex. - Shown in crystal structure (PMID:28138070, see Fig.1, name: es10) - GO annotations to 'structural constituent of ribosome' (ISO and IEA). Experimental description: "In-depth protein profiling of the postsynaptic density from mouse hippocampus using data-independent acquisition proteomics."
Gene products: Rps10

Annotated activities:
1. activity of Rps10 [author statement without traceable support: PMID 25211037]
   occurs in: ribosome (part of postsynapse) [PMID 25211037]